How highly metastatic lung cancer cells enhance recipient cell migration via EVs carrying CDCP1 and other proteins
Proteomic Analysis of Extracellular Vesicles Identifies CDCP1 as Critical Metastasis‐Related Glycoprotein in Lung Cancer. Lu Zhang, et al. J Extracell Vesicles. 2025 Jul 22;14(7). PMC12281461, F8

Schematic illustration of how highly metastatic lung cancer cells enhance recipient cell migration via EVs carrying CDCP1 and other proteins. (1) The plasma membrane endocytoses, encapsulating specific proteins from the Golgi apparatus into intraluminal vesicles to form multivesicular bodies (MVB). MVB then fuse with the plasma membrane to release extracellular vesicles (EVs). (2) Recipient cells uptake the EVs through various mechanisms. The figure illustrates direct fusion of EVs with the plasma membrane and internalization by endocytosis, forming an endosome inside the recipient cells. (3) The contents and membrane proteins of the EVs are released and exert their functions within the recipient cells. (4) The membrane glycoprotein CDCP1 modulates the ErbB signaling pathway by regulating the phosphorylation levels of SRC. (5) The pathway affects the phosphorylation levels of the downstream JUN, which influences the transcription of migration‐related genes and promotes cell migration. Proteins with solid‐line boxes have been verified by Western blot or mass spectrometry. Those with dashed‐line boxes were identified from database predictions. “N” indicates N‐glycosylation modifications, and “P” indicates phosphorylation modifications

Automatic matches of the figure's words to Homo sapiens gene names (unchecked): CDCP1, SRC, ITGA4, NCAM2, TNC, JUN
